# 1,2,4-Trimethylbenzene
KEGG compound C14533
Also called: Pseudocumene

Properties:
Formula: C9H12
Exact mass: 120.0939
Mol weight: 120.19

Cross-references:
CAS: 95-63-6
PubChem: 17395533
ChEBI: 34039
PDB-CCD: XBZ[PDBj]
J-GLOBAL: J3.567J
